Thioredoxin-3, mitochondrial (TRX3, YCR083W, UniProt P25372)

Organism: Saccharomyces cerevisiae S288C
Location: Mitochondrion
General function: Involved in electron carrier activity

Metabolites
NADPH; NADP; hydron; Hydrogen peroxide; water

Gene Ontology
Process: cellular homeostasis; cell redox homeostasis; cellular process

References
PMID 1574125, PMID 10037727, PMID 14562106